EC 3.2.1.108: lactase (BRENDA) (part 2 of 2)

Protein in Sus scrofa: studied in [Skovbjerg 1982, Burrin 2001]; Q29587 [Willing 2008]
Substrates and products in Sus scrofa: cellobiose + H2O -> 2 beta-D-glucose (25% of the activity with lactose) [Skovbjerg 1982]; cellotetraose + 3 H2O -> 4 beta-D-glucose (14% of the activity with lactose) [Skovbjerg 1982]; cellotriose + H2O -> 3 D-glucose (9% of the activity with lactose) [Skovbjerg 1982]; cellulose + H2O -> beta-D-glucose (0.1% of the activity with lactose) [Skovbjerg 1982]; lactose + H2O -> D-glucose + D-galactose [Skovbjerg 1982, Willing 2008]
Inhibitors (-) in Sus scrofa: phlorizin (competitive inhibitor of lactose hydrolysis) [Skovbjerg 1982]; Tris (competitive) [Skovbjerg 1982]
KM in Sus scrofa: 5.1 mM for lactose [Skovbjerg 1982]
Specific activity in Sus scrofa: 18 µmol/min/mg [Skovbjerg 1982]; analysis of lactase phlorizin hydrolase activity in germfree, Lactobacillus fermentum or Escherichia coli monoassociated, Klebsiella pneumoniae LF diassociated and conventional pigs (measuring the amount of D-glucose liberated from lactose). Lowest lactase phlorizin hydrolase activity is observed in pigs, monoassociated with Lactobacillus fermentum. Lactase phlorizin hydrolase activity to mRNA ratio is reduced in enterocytes of pigs monoassociated with Lactobacillus fermentum as compared with germfree pigs [Willing 2008]
Source tissue in Sus scrofa: small intestine [Skovbjerg 1982]; ileum [Burrin 2001]; enterocyte [Willing 2008]
Post-translational modification in Sus scrofa: proteolytic modification oral doses of insulin-like growth factor I increase the processing efficiency of pro-enzyme but do not affect enzyme activity [Burrin 2001]
Subunits in Sus scrofa: dimer (2 * 160000, SDS-PAGE) [Skovbjerg 1982]
Molecular weight in Sus scrofa: 160000 Da (2 * 160000, SDS-PAGE) [Skovbjerg 1982]; 320000 Da (gel filtration) [Skovbjerg 1982]
pH optimum in Sus scrofa: 5.6-6.2 [Skovbjerg 1982]
pH range in Sus scrofa: 4-10 (pH 4.0: about 60% of maximal activity, pH 10.0: about 50% of maximal activity) [Skovbjerg 1982]
Names used in Sus scrofa: lactase phlorizin hydrolase [Willing 2008]; LPH [Willing 2008]
Organism in Sus scrofa: food supplemented with insulin-like growth factor I [Burrin 2001]

Protein in Ovis aries: studied in [Day 2000]
Reaction and mechanism in Ovis aries: lactose + H2O = D-galactose + D-glucose (mechanism) [Day 2000]
Substrates and products in Ovis aries: daidzein 7-O-beta-D-glucopyranoside + H2O -> daidzein + beta-D-glucose [Day 2000]; genistein-7-glucoside + H2O -> genistein + D-glucose [Day 2000]; lactose + H2O -> galactose + D-glucose (reaction is not inhibited by 2-fluoro-dinotrophenylglucoside) [Day 2000]; no substrate: rutin, naringin [Day 2000]; phlorizin + H2O -> ? (reaction is inhibited by 2-fluoro-dinotrophenylglucoside) [Day 2000]; quercetin-3-glucoside + H2O -> quercetin + D-glucose (reaction is marginally inhibited by 2-fluoro-dinotrophenylglucoside) [Day 2000]; quercetin-4'-glucoside + H2O -> quercetin + D-glucose (reaction is marginally inhibited by 2-fluoro-dinotrophenylglucoside) [Day 2000]
Inhibitors (-) in Ovis aries: 2-fluoro-dinitrophenylglucoside (specifically inhibits phlorizin hydrolase, lactase activity is inhibited slowly) [Day 2000]
KM in Ovis aries: 0.002 mM for phlorizin (pH 6, 37°C) [Day 2000]; 0.044 mM for quercetin-4'-glucoside (pH 6, 37°C) [Day 2000]; 0.046 mM for quercetin-3-glucoside (pH 6, 37°C) [Day 2000]; 0.085 mM for genistein-7-glucoside (pH 6, 37°C) [Day 2000]; 0.149 mM for daidzein-7-glucoside (pH 6, 37°C) [Day 2000]; 8.8 mM for lactose (pH 6, 37°C) [Day 2000]
kcat in Ovis aries: 0.5 s-1 for phlorizin (pH 6, 37°C) [Day 2000]; 2.1 s-1 for daidzein-7-glucoside (pH 6, 37°C) [Day 2000]; 6.3 s-1 for quercetin-3-glucoside (pH 6, 37°C) [Day 2000]; 6.5 s-1 for genistein-7-glucoside (pH 6, 37°C) [Day 2000]; 7.5 s-1 for quercetin-4'-glucoside (pH 6, 37°C) [Day 2000]; 33.8 s-1 for lactose (pH 6, 37°C) [Day 2000]
Source tissue in Ovis aries: small intestine [Day 2000]

Protein in Platyrrhini: lactase-phlorizin hydrolase complex [Ramaswamy 1975]
Substrates and products in Platyrrhini: cellobiose + H2O -> 2 beta-D-glucose (16% of the activity with lactose) [Ramaswamy 1975]; lactose + H2O -> D-glucose + D-galactose (product: most active substrate) [Ramaswamy 1975]; methyl-beta-D-glucoside + H2O -> methanol + beta-D-glucose (7.3% of the activity with lactose) [Ramaswamy 1975]; o-nitrophenyl-beta-galactoside + H2O -> o-nitrophenol + beta-D-galactose (15.4% of the activity with lactose) [Ramaswamy 1975]; o-nitrophenyl-beta-glucoside + H2O -> o-nitrophenol + beta-D-glucose (13% of the activity with lactose) [Ramaswamy 1975]; p-nitrophenyl-beta-galactoside + H2O -> p-nitrophenol + beta-D-galactose (9.3% of the activity with lactose) [Ramaswamy 1975]; p-nitrophenyl-beta-glucoside + H2O -> p-nitrophenol + beta-D-glucose (12.7% of the activity with lactose) [Ramaswamy 1975]; phlorizin + H2O -> phloretin + D-glucose (at 2.3% of the activity with lactose) [Ramaswamy 1975]; salicin + H2O -> ? (1.6% of the activity with lactose) [Ramaswamy 1975]
Inhibitors (-) in Platyrrhini: cerebroside (bovine brain cerebroside) [Ramaswamy 1975]; phlorizin (competitive inhibitor of lactose hydrolysis) [Ramaswamy 1975]
KM in Platyrrhini: 0.4 mM for phlorizin [Ramaswamy 1975]; 2.78 mM for cellobiose [Ramaswamy 1975]; 21.8 mM for lactose [Ramaswamy 1975]
Specific activity in Platyrrhini: 16.1 µmol/min/mg (lactase) [Ramaswamy 1975]; 450 µmol/min/mg (phlorizin hydrolase) [Ramaswamy 1975]
Source tissue in Platyrrhini: small intestine [Ramaswamy 1975]
Thermal stability in Platyrrhini: 55 °C (lactase and phlorizin hydrolase activity are identically heat inactivated) [Ramaswamy 1975]

Protein in Mus musculus: BALB/c mouse [He 2006]
Natural substrates and products in Mus musculus: lactose + H2O -> D-galactose + D-glucose [He 2006]
Cloning in Mus musculus: into the pNEB-193 vector [He 2006]
Application in Mus musculus: pharmacology (BALB/c mouse LPH cDNA provides a necessary foundation for study of the biological function and regulatory mechanism of the lactose intolerance in mice) [He 2006]
Names used in Mus musculus: lactase [He 2006]; lactase-phlorizin hydrolase [He 2006]; LPH [He 2006]

Protein in Escherichia coli: studied in [Fabre 2008]
Substrates and products in Escherichia coli: 5-bromo-4-chloro-3-indolyl-beta-D-galactopyranoside + H2O -> ? (37°C, 1 h) [Fabre 2008]
Localisation in Escherichia coli: cytosol [Fabre 2008]; nucleus [Fabre 2008]
Subunits in Escherichia coli: homodimer [Fabre 2008]
Temperature optimum in Escherichia coli: 37 °C [Fabre 2008]
Cloning in Escherichia coli: expression in HuH-7 cells [Fabre 2008]

Protein in Aspergillus oryzae: studied in [Zou 2014]
Natural substrates and products in Aspergillus oryzae: lactose + H2O -> D-glucose + D-galactose [Zou 2014]
Cloning in Aspergillus oryzae: expressed in Pichia pastoris [Zou 2014]
Application in Aspergillus oryzae: food industry (the enzyme is used for the production of dairy products) [Zou 2014]
Names used in Aspergillus oryzae: lactase-phlorizin hydrolase [Zou 2014]; LPH [Zou 2014]

Protein in Mus musculus BALB/c: BALB/c mouse [He 2006]
Natural substrates and products in Mus musculus BALB/c: lactose + H2O -> D-galactose + D-glucose [He 2006]

Variants in CC13910, lactose intolerance, low lactase genotype, no predispose for cataracts with mutation of galactose-1-phosphate uridyl transferase: more [Karas-Kuzelicki 2008]

Variants in unnamed organism: Homo sapiens [Karas-Kuzelicki 2008]

References:
[Day 2000] Day, A.J.; Canada, F.J.; Diaz, J.C.; Kroon, P.A.; Mclauchlan, R.; Faulds, C.B.; Plumb, G.W.; Morgan, M.R.A.; Williamson, G. Dietary flavonoids and isoflavone glycosides are hydrolysed by the lactase site of lactase phlorizin hydrolase (2000), FEBS Lett., 468, 166-170.
[Skovbjerg 1982] Skovbjerg, H.; Noren, O.; Sjöström, H.; Danielsen, E.M.; Enevoldsen, B.S. Further characterization of intestinal lactase/phlorizin hydrolase (1982), Biochim. Biophys. Acta, 707, 89-97.
[Ramaswamy 1975] Ramaswamy, S.; Radhakrishnan, A.N. Lactase-phlorizin hydrolase complex from monkey small intestine. Purification, properties and evidence for two catalytic sites (1975), Biochim. Biophys. Acta, 403, 446-455.
[Burrin 2001] Burrin, D.G.; Stoll, B.; Fan, M.Z.; Dudley, M.A.; Donovan, S.M.; Reeds, P.J. Oral IGF-I alters the posttranslational processing but not the activity of lactase-phlorizin hydrolase in formula-fed neonatal pigs (2001), J. Nutr., 131, 2235-2241.
[He 2006] He, W.; Ji, Z.Y.; Huang, C.Y. Molecular cloning of a novel cDNA from Mus muscular BALB/c mice encoding glycosyl hydrolase family 1: a homolog of human lactase-phlorizin hydrolase (2006), Biomed. Environ. Sci., 19, 340-345.
[Karas-Kuzelicki 2008] Karas-Kuzelicki, N.; Pfeifer, V.; Lukac-Bajalo, J. Synergistic effect of high lactase activity genotype and galactose-1-phosphate uridyl transferase (GALT) mutations on idiopathic presenile cataract formation (2008), Clin. Biochem., 41, 869-874.
[Fabre 2008] Fabre, J.W.; Salehi, S.; Eckley, L.; Sawyer, G.J.; Zhang, X.; Dong, X.; Freund, J.N. Intestinal lactase as an autologous beta-galactosidase reporter gene for in vivo gene expression studies (2008), Hum. Gene Ther., 20, 21-30.
[Willing 2008] Willing, B.P.; Van Kessel, A.G. Intestinal microbiota differentially affect brush border enzyme activity and gene expression in the neonatal gnotobiotic pig (2008), J. Anim. Physiol. Anim. Nutr. (Berl.), 93, 586-595.
[Zou 2014] Zou, S.; He, X.; Liu, Y.; Chen, D.; Luo, Y.; Huang, K.; Zhang, W.; Xu, W. Toxicological evaluation of lactase derived from recombinant Pichia pastoris (2014), PLoS ONE, 9, e106470.